Curated chemical-gene interactions, Comparative Toxicogenomics Database (part 4 of 12)
Organism: Mus musculus

- [the compound results in increased expression of GCH1 mRNA] which results in increased abundance of sapropterin (PMID 20610621)
- the compound inhibits the reaction [[sodium arsenate results in increased abundance of Arsenic] which results in decreased expression of GCK mRNA] (PMID 37759824)
- NFE2L2 protein affects the reaction [the compound results in increased expression of GCLC protein] (PMID 36584933)
- the compound inhibits the reaction [Aluminum Chloride results in increased expression of GFAP protein] (PMID 34614429)
- the compound inhibits the reaction [PPT1 gene mutant form results in increased expression of GFAP protein] (PMID 21224254)
- 2-(2-amino-3-methoxyphenyl)-4H-1-benzopyran-4-one inhibits the reaction [the compound results in increased expression of GJA1 protein] (PMID 24449132)
- pyrazolanthrone inhibits the reaction [the compound results in increased expression of GJA1 protein] (PMID 24449132)
- the compound inhibits the reaction [Dietary Fats results in increased expression of GJA1 mRNA] (PMID 27260466)
- SB 203580 inhibits the reaction [the compound results in increased expression of GJA1 protein] (PMID 24449132)
- [the compound co-treated with Nicotinamide Mononucleotide] inhibits the reaction [RETN protein results in increased activity of GLB1 protein] (PMID 23827175)
- the compound inhibits the reaction [Ethanol results in increased expression of GPAM mRNA] (PMID 18755807)
- Chloroquine inhibits the reaction [the compound inhibits the reaction [[Choline deficiency co-treated with Methionine deficiency] results in increased activity of GPT protein]] (PMID 26498332)
- the compound affects the reaction [Cisplatin results in increased activity of GPT protein] (PMID 28606469)
- the compound inhibits the reaction [[Choline deficiency co-treated with Methionine deficiency] results in increased activity of GPT protein] (PMID 26498332)
- the compound inhibits the reaction [[sodium arsenate results in increased abundance of Arsenic] which results in increased expression of GPT protein] (PMID 37759824)
- the compound inhibits the reaction [Calcium Chloride results in increased expression of GPX1 mRNA] (PMID 21530968)
- the compound inhibits the reaction [stearic acid results in decreased expression of GPX1 mRNA] (PMID 17374693)
- the compound inhibits the reaction [Calcium Chloride results in increased expression of GPX3 mRNA] (PMID 21530968)
- the compound inhibits the reaction [Acrolein results in decreased expression of GPX4 protein] (PMID 34813903)
- the compound inhibits the reaction [Rotenone results in decreased expression of GPX4 protein] (PMID 34391968)
- the compound inhibits the reaction [Streptozocin results in decreased expression of GPX4 protein] (PMID 39719253)
- SIRT1 protein promotes the reaction [the compound inhibits the reaction [Streptozocin results in decreased expression of GPX4 protein]] (PMID 39719253)
- the compound promotes the reaction [Cocaine results in increased phosphorylation of GRIA1 protein] (PMID 23499958)
- [2-(4-morpholino)ethyl-1-phenylcyclohexane-1-carboxylate co-treated with the compound] affects the phosphorylation of GRIN1 protein (PMID 24885036)
- the compound inhibits the reaction [Arsenic Trioxide results in decreased expression of GRIN2B protein] (PMID 34050381)
- the compound inhibits the reaction [Aluminum Chloride results in increased expression of GSDMD mRNA] (PMID 34614429)
- the compound inhibits the reaction [Aluminum Chloride results in increased expression of GSDMD protein] (PMID 34614429)
- 2-(4-morpholinyl)-8-phenyl-4H-1-benzopyran-4-one inhibits the reaction [the compound results in increased phosphorylation of and results in decreased activity of GSK3B protein] (PMID 20542495)
- dorsomorphin inhibits the reaction [[the compound results in increased phosphorylation of GSK3B protein] which results in increased uptake of Glucose] (PMID 22180358)
- [the compound co-treated with Excitatory Amino Acid Agents] results in increased phosphorylation of and results in decreased activity of GSK3B protein (PMID 20542495)
- the compound inhibits the reaction [Dietary Fats results in increased expression of GSK3B mRNA] (PMID 24812660, 27260466)
- the compound results in increased phosphorylation of and results in decreased activity of GSK3B protein (PMID 20542495)
- [the compound results in increased phosphorylation of GSK3B protein] which results in increased uptake of Glucose (PMID 22180358)
- [Curcumin co-treated with the compound] inhibits the reaction [Benzo(a)pyrene results in decreased activity of GSR protein] (PMID 25632966)
- NFE2L2 protein promotes the reaction [the compound promotes the reaction [Azoxymethane results in increased expression of GSR mRNA]] (PMID 21355597)
- the compound inhibits the reaction [Ethanol results in decreased activity of GSR protein] (PMID 21086752)
- the compound inhibits the reaction [Pyrogallol results in decreased activity of GSR protein] (PMID 18789925)
- the compound inhibits the reaction [[sodium arsenate results in increased abundance of Arsenic] which results in decreased expression of GSR protein] (PMID 37759824)
- the compound promotes the reaction [Azoxymethane results in increased expression of GSR mRNA] (PMID 21355597)
- the compound inhibits the reaction [Dietary Fats affects the expression of GSTA1 mRNA] (PMID 17086191)
- the compound inhibits the reaction [Pyrogallol results in decreased expression of GSTA1 mRNA] (PMID 18789925)
- the compound inhibits the reaction [Dietary Fats affects the expression of GSTA2 mRNA] (PMID 17086191)
- the compound inhibits the reaction [Pyrogallol results in decreased expression of GSTA3 mRNA] (PMID 18789925)
- dorsomorphin inhibits the reaction [the compound results in increased expression of GSTK1 protein] (PMID 20980258)
- GSTK1 protein affects the susceptibility to the compound (PMID 20980258)
- the compound promotes the reaction [PDPK1 gene mutant form results in increased expression of GSTK1 protein] (PMID 20980258)
- the compound inhibits the reaction [titanium dioxide results in decreased expression of GSTP3 mRNA] (PMID 31298478)
- the compound inhibits the reaction [triptolide results in decreased activity of GUSB protein] (PMID 29723566)
- the compound inhibits the reaction [bisphenol A promotes the reaction [Cholesterol results in increased phosphorylation of H2AX protein]] (PMID 33239236)
- the compound inhibits the reaction [titanium dioxide results in increased expression of H2-T23 mRNA] (PMID 31298478)
- 6-chloro-2,3,4,9-tetrahydro-1H-carbazole-1-carboxamide inhibits the reaction [the compound inhibits the reaction [Cisplatin results in increased expression of HAVCR1 protein]] (PMID 21593185)
- the compound inhibits the reaction [Cisplatin results in increased expression of HAVCR1 protein] (PMID 21593185)
- [the compound co-treated with Catechin co-treated with caffeic acid] results in decreased expression of HAVCR2 mRNA (PMID 16806235)
- the compound inhibits the reaction [Dietary Fats affects the expression of HBA-A1 mRNA] (PMID 17086191)
- the compound inhibits the reaction [titanium dioxide results in decreased expression of HBB-BS mRNA] (PMID 31298478)
- the compound promotes the reaction [titanium dioxide results in increased expression of HC mRNA] (PMID 31298478)
- the compound inhibits the reaction [titanium dioxide results in increased expression of HERPUD1 mRNA] (PMID 31298478)
- benzyloxycarbonylleucyl-leucyl-leucine aldehyde inhibits the reaction [the compound results in decreased expression of HIF1A protein] (PMID 24221993)
- the compound inhibits the reaction [Dextran Sulfate results in increased expression of HIF1A protein] (PMID 26074695)
- the compound inhibits the reaction [Nicotine results in decreased expression of HIF1A mRNA] (PMID 22687363)
- the compound inhibits the reaction [titanium dioxide results in decreased expression of HJURP mRNA] (PMID 31298478)
- the compound affects the reaction [lipopolysaccharide, Escherichia coli O111 B4 results in increased expression of HMGB1 mRNA] (PMID 24802390)
- [the compound co-treated with HMGB1 protein] affects the localization of NFE2L2 protein (PMID 25979658)
- [the compound co-treated with HMGB1 protein] results in increased expression of HMOX1 mRNA (PMID 25979658)
- [the compound co-treated with HMGB1 protein] results in increased expression of NQO1 mRNA (PMID 25979658)
- the compound inhibits the reaction [HMGB1 protein results in decreased expression of NFE2L2 mRNA] (PMID 25979658)
- the compound inhibits the reaction [HMGB1 protein results in decreased expression of NFE2L2 protein] (PMID 25979658)
- the compound inhibits the reaction [HMGB1 protein results in decreased expression of TJP1 protein] (PMID 25979658)
- the compound inhibits the reaction [lipopolysaccharide, E coli O55-B5 affects the localization of HMGB1 protein] (PMID 25651848)
- the compound inhibits the reaction [lipopolysaccharide, Escherichia coli O111 B4 results in increased expression of HMGB1 protein] (PMID 24802390)
- the compound inhibits the reaction [Streptozocin results in increased expression of and results in increased acetylation of HMGB1 protein] (PMID 39719253)
- SIRT1 protein promotes the reaction [the compound inhibits the reaction [Streptozocin results in increased expression of and results in increased acetylation of HMGB1 protein]] (PMID 39719253)
- HMOX1 protein promotes the reaction [the compound inhibits the reaction [Lipopolysaccharides results in increased expression of TNF protein]] (PMID 23942037)
- NFE2L2 protein affects the reaction [the compound results in increased expression of HMOX1 protein] (PMID 36584933)
- NFE2L2 protein promotes the reaction [the compound promotes the reaction [Azoxymethane results in increased expression of HMOX1 mRNA]] (PMID 21355597)
- NFE2L2 protein promotes the reaction [the compound results in increased expression of HMOX1 protein] (PMID 25954969)
- the compound inhibits the reaction [Arginine results in increased expression of HMOX1 protein] (PMID 34423886)
- the compound inhibits the reaction [Ceruletide results in increased expression of HMOX1 protein] (PMID 34423886)
- the compound inhibits the reaction [Dibutyl Phthalate results in decreased expression of HMOX1 protein] (PMID 33254669)
- the compound inhibits the reaction [Dietary Fats results in decreased expression of HMOX1 mRNA] (PMID 24812660)
- the compound inhibits the reaction [Dietary Fats results in increased expression of HMOX1 mRNA] (PMID 27260466)
- the compound inhibits the reaction [Doxorubicin results in decreased expression of and results in decreased activity of HMOX1 protein] (PMID 22763982)
- the compound inhibits the reaction [IRS2 gene mutant form results in decreased expression of HMOX1 mRNA] (PMID 25808216)
- the compound promotes the reaction [Azoxymethane results in increased expression of HMOX1 mRNA] (PMID 21355597)
- the compound promotes the reaction [Azoxymethane results in increased expression of HMOX1 protein] (PMID 21355597)
- the compound promotes the reaction [NFE2L2 protein binds to HMOX1 promoter] (PMID 25954969)
- the compound promotes the reaction [Paraquat results in increased activity of HMOX1 protein] (PMID 26708779)
- the compound promotes the reaction [Smoke analog results in increased expression of and results in increased activity of HMOX1 protein] (PMID 24957013)
- the compound promotes the reaction [Smoke analog results in increased expression of HMOX1 mRNA] (PMID 24957013)
- zinc protoporphyrin inhibits the reaction [the compound inhibits the reaction [Doxorubicin results in decreased expression of and results in decreased activity of HMOX1 protein]] (PMID 22763982)
- the compound inhibits the reaction [titanium dioxide results in increased expression of HPGD mRNA] (PMID 31298478)
- the compound promotes the reaction [titanium dioxide results in increased expression of HPX mRNA] (PMID 31298478)
- [Ellagic Acid co-treated with the compound] inhibits the reaction [9,10-Dimethyl-1,2-benzanthracene results in increased mutagenesis of HRAS gene] (PMID 20103723)
- [Glucaric Acid co-treated with the compound] inhibits the reaction [9,10-Dimethyl-1,2-benzanthracene results in increased mutagenesis of HRAS gene] (PMID 20103723)
- [the compound co-treated with Plant Extracts] inhibits the reaction [9,10-Dimethyl-1,2-benzanthracene results in increased mutagenesis of HRAS gene] (PMID 20103723)
- the compound inhibits the reaction [Dietary Fats affects the expression of HSD3B4 mRNA] (PMID 17086191)
- the compound inhibits the reaction [Dietary Fats affects the expression of HSD3B5 mRNA] (PMID 17086191)
- the compound inhibits the reaction [titanium dioxide results in decreased expression of HSD3B5 mRNA] (PMID 31298478)
- the compound inhibits the reaction [titanium dioxide results in increased expression of HSPA1A mRNA] (PMID 31298478)
- the compound inhibits the reaction [titanium dioxide results in increased expression of HSPA1B mRNA] (PMID 31298478)
- the compound inhibits the reaction [Acrolein results in increased expression of HSPA5 protein] (PMID 34813903)
- [the compound results in decreased activity of MTOR protein] inhibits the reaction [Tunicamycin results in increased expression of HSPA5 mRNA] (PMID 21321189)
- the compound inhibits the reaction [Calcium Chloride results in increased expression of ICAM1 mRNA] (PMID 21530968)
- the compound inhibits the reaction [Lipopolysaccharides results in increased expression of ICAM1 protein] (PMID 19279313)
- the compound inhibits the reaction [Lipopolysaccharides results in increased secretion of ICAM1 protein] (PMID 22118570)
- the compound inhibits the reaction [Streptozocin results in increased expression of ICAM1 protein] (PMID 22058332)
- the compound inhibits the reaction [Dietary Fats affects the expression of IDI1 mRNA] (PMID 17086191)
- the compound inhibits the reaction [Dietary Fats affects the expression of IFIT3 mRNA] (PMID 17086191)
- the compound inhibits the reaction [Lipopolysaccharides results in increased expression of IFNB1 mRNA] (PMID 16116226)
- the compound inhibits the reaction [Poly I-C results in increased expression of IFNB1 mRNA] (PMID 16116226)
- the compound inhibits the reaction [TICAM1 protein results in increased expression of IFNB1 mRNA] (PMID 16116226)
- KHSRP gene mutant form inhibits the reaction [the compound inhibits the reaction [[IFNG protein co-treated with Lipopolysaccharides] results in increased expression of NOS2 mRNA]] (PMID 25352548)
- KHSRP gene mutant form inhibits the reaction [the compound inhibits the reaction [[IFNG protein co-treated with Lipopolysaccharides] results in increased expression of TNF mRNA]] (PMID 25352548)
- the compound affects the reaction [[Tetradecanoylphorbol Acetate co-treated with Ionomycin] results in increased expression of and results in increased secretion of IFNG protein] (PMID 16716911)
- [the compound co-treated with Tetracyclines] inhibits the reaction [Paraquat results in increased expression of IFNG protein] (PMID 28090784)
- the compound inhibits the reaction [Dextran Sulfate results in increased expression of IFNG protein] (PMID 19940103, 24548422)
- the compound inhibits the reaction [Ethanol results in increased activity of IFNG protein] (PMID 21086752)
- the compound inhibits the reaction [[IFNG protein co-treated with Lipopolysaccharides] results in increased expression of NOS2 mRNA] (PMID 25352548)
- the compound inhibits the reaction [[IFNG protein co-treated with Lipopolysaccharides] results in increased expression of TNF mRNA] (PMID 25352548)
- the compound inhibits the reaction [IFNG protein results in increased abundance of Dinoprostone] (PMID 23942037)
- the compound inhibits the reaction [IFNG protein results in increased abundance of Nitric Oxide] (PMID 20424383)
- the compound inhibits the reaction [[[Lipopolysaccharides co-treated with IFNG protein] results in increased expression of NOS2 mRNA] which results in increased chemical synthesis of Nitric Oxide] (PMID 11020457)
- the compound inhibits the reaction [IGF1 protein binds to and results in increased phosphorylation of and results in increased activity of IGF1R protein] (PMID 24782617)
- the compound inhibits the reaction [Dextran Sulfate results in increased activity of IKBKB protein] (PMID 20155626)
- the compound inhibits the reaction [Tetradecanoylphorbol Acetate results in increased activity of IKBKB protein] (PMID 16474181)
- IL10 protein affects the reaction [[the compound co-treated with Lipopolysaccharides] results in increased expression of SOCS3 protein] (PMID 25576658)
- IL10 protein affects the reaction [the compound inhibits the reaction [Lipopolysaccharides results in increased expression of IL1B mRNA]] (PMID 25576658)
- IL10 protein affects the reaction [the compound inhibits the reaction [Lipopolysaccharides results in increased expression of IL6 mRNA]] (PMID 25576658)
- IL10 protein affects the reaction [the compound inhibits the reaction [Lipopolysaccharides results in increased expression of TNF mRNA]] (PMID 25576658)
- IL10 protein affects the reaction [the compound promotes the reaction [Lipopolysaccharides results in increased phosphorylation of JAK1 protein]] (PMID 25576658)
- IL10 protein affects the reaction [the compound promotes the reaction [Lipopolysaccharides results in increased phosphorylation of STAT3 protein]] (PMID 25576658)
- [the compound co-treated with Tetracyclines] affects the reaction [Paraquat affects the expression of IL10 protein] (PMID 28090784)
- the compound inhibits the reaction [Dextran Sulfate results in decreased expression of IL10 protein] (PMID 20132809, 26074695)
- the compound inhibits the reaction [Dietary Fats results in increased expression of IL10 protein] (PMID 30745416)
- the compound inhibits the reaction [Ethanol results in increased activity of IL10 protein] (PMID 21086752)
- the compound inhibits the reaction [[Methionine deficiency co-treated with Choline deficiency] results in increased expression of IL10 protein] (PMID 30745416)
- the compound inhibits the reaction [tetrandrine results in increased expression of IL10 mRNA] (PMID 26640276)
- the compound promotes the reaction [Dextran Sulfate results in increased expression of IL10 mRNA] (PMID 38437956)
- the compound promotes the reaction [Lipopolysaccharides results in increased expression of IL10 mRNA] (PMID 25576658)
- the compound promotes the reaction [Lipopolysaccharides results in increased secretion of IL10 protein] (PMID 25576658)
- the compound inhibits the reaction [Benzo(a)pyrene results in increased expression of IL12A mRNA] (PMID 30165701)
- the compound inhibits the reaction [Lipopolysaccharides results in increased expression of and results in increased secretion of IL12A protein] (PMID 14996416)
- the compound inhibits the reaction [Lipopolysaccharides results in increased expression of IL12B protein] (PMID 14996416)
- the compound inhibits the reaction [Dextran Sulfate results in increased expression of IL17A protein] (PMID 24548422, 26074695)
- the compound inhibits the reaction [Glucose results in increased expression of IL17A mRNA] (PMID 18310510)
- the compound inhibits the reaction [Glucose results in increased secretion of IL17A protein] (PMID 18310510)
- the compound inhibits the reaction [Imiquimod results in increased expression of IL17A mRNA] (PMID 25965695)
- the compound inhibits the reaction [Aluminum Chloride results in increased expression of IL18 protein] (PMID 34614429, 35156769)
- the compound inhibits the reaction [Imiquimod results in increased expression of IL19 mRNA] (PMID 25965695)
- [the compound co-treated with Tetracyclines] inhibits the reaction [Paraquat results in increased expression of IL1A protein] (PMID 28090784)
- Chloroquine inhibits the reaction [the compound inhibits the reaction [[Choline deficiency co-treated with Methionine deficiency] results in increased expression of IL1B protein]] (PMID 26498332)
- dorsomorphin inhibits the reaction [the compound inhibits the reaction [Morphine results in increased expression of IL1B protein]] (PMID 24756886)
- [Hyaluronic Acid co-treated with the compound] results in decreased expression of IL1B mRNA (PMID 23595953)
- the compound analog inhibits the reaction [Lipopolysaccharides results in increased secretion of IL1B protein] (PMID 23791078)
- [the compound co-treated with beta-1,3-glucan] results in increased secretion of IL1B protein (PMID 17690738)
- the compound inhibits the reaction [Aluminum Chloride results in increased expression of IL1B protein] (PMID 34614429, 35156769)
- the compound inhibits the reaction [Aluminum Chloride results in increased secretion of IL1B protein] (PMID 35156769)
- the compound inhibits the reaction [Arginine results in increased secretion of IL1B protein] (PMID 34423886)
- the compound inhibits the reaction [Benzo(a)pyrene results in increased expression of IL1B mRNA] (PMID 30165701)
- the compound inhibits the reaction [bisphenol A promotes the reaction [Cholesterol results in increased secretion of IL1B protein]] (PMID 33239236)
- the compound inhibits the reaction [Ceruletide results in increased secretion of IL1B protein] (PMID 34423886)
- the compound inhibits the reaction [[Choline deficiency co-treated with Methionine deficiency] results in increased expression of IL1B mRNA] (PMID 26498332)
- the compound inhibits the reaction [[Choline deficiency co-treated with Methionine deficiency] results in increased expression of IL1B protein] (PMID 26498332)
- the compound inhibits the reaction [Dextran Sulfate results in increased expression of IL1B mRNA] (PMID 38437956)
- the compound inhibits the reaction [Dextran Sulfate results in increased expression of IL1B protein] (PMID 19940103, 20132809)
- the compound inhibits the reaction [Dietary Fats results in increased expression of IL1B protein] (PMID 29197120)
- the compound inhibits the reaction [[IL1B protein co-treated with TNF protein] results in increased expression of MAPK1 protein modified form] (PMID 27093858)
- the compound inhibits the reaction [[IL1B protein co-treated with TNF protein] results in increased expression of MAPK3 protein modified form] (PMID 27093858)
- the compound inhibits the reaction [lipopolysaccharide, E coli O55-B5 results in increased expression of IL1B mRNA] (PMID 24041027)
- the compound inhibits the reaction [[Lipopolysaccharides co-treated with Thioglycolates] results in increased expression of IL1B mRNA] (PMID 22698256)
- the compound inhibits the reaction [Lipopolysaccharides results in increased expression of and results in increased secretion of IL1B protein] (PMID 22952890)
- the compound inhibits the reaction [Lipopolysaccharides results in increased expression of IL1B] (PMID 19689081)
- the compound inhibits the reaction [Lipopolysaccharides results in increased expression of IL1B mRNA] (PMID 20712904, 22363816, 22698256)
- the compound inhibits the reaction [Lipopolysaccharides results in increased expression of IL1B protein] (PMID 20712904, 21284090, 22363816)
- the compound inhibits the reaction [Lipopolysaccharides results in increased secretion of IL1B protein] (PMID 22118570)
- the compound inhibits the reaction [Morphine results in increased expression of IL1B protein] (PMID 24756886)
- the compound inhibits the reaction [Rotenone results in increased expression of IL1B mRNA] (PMID 23593274, 34391968)
- the compound inhibits the reaction [Streptozocin results in increased expression of IL1B protein] (PMID 39719253)
- the compound inhibits the reaction [TNF protein results in increased expression of IL1B mRNA] (PMID 18549505)
- the compound inhibits the reaction [TNF protein results in increased expression of IL1B protein] (PMID 22069489)
- [Sirolimus results in decreased activity of MTOR protein] inhibits the reaction [the compound inhibits the reaction [Lipopolysaccharides results in increased expression of IL1B mRNA]] (PMID 22363816)
- [Sirolimus results in decreased activity of MTOR protein] inhibits the reaction [the compound inhibits the reaction [Lipopolysaccharides results in increased expression of IL1B protein]] (PMID 22363816)
- SIRT1 protein promotes the reaction [the compound inhibits the reaction [Streptozocin results in increased expression of IL1B protein]] (PMID 39719253)
- SIRT1 protein promotes the reaction [the compound inhibits the reaction [TNF protein results in increased expression of IL1B protein]] (PMID 22069489)
- sirtinol inhibits the reaction [the compound inhibits the reaction [Lipopolysaccharides results in increased secretion of IL1B protein]] (PMID 23973301)
- tin protoporphyrin IX inhibits the reaction [the compound inhibits the reaction [lipopolysaccharide, E coli O55-B5 results in increased expression of IL1B mRNA]] (PMID 24041027)
- Wortmannin inhibits the reaction [the compound inhibits the reaction [Lipopolysaccharides results in increased expression of and results in increased secretion of IL1B protein]] (PMID 22952890)
- Wortmannin inhibits the reaction [the compound inhibits the reaction [Lipopolysaccharides results in increased expression of IL1B mRNA]] (PMID 22952890)
- the compound inhibits the reaction [Lipopolysaccharides results in increased secretion of IL27 protein] (PMID 22118570)
- the compound inhibits the reaction [Tetrachlorodibenzodioxin results in increased expression of IL2RA protein] (PMID 20715097)
- [the compound co-treated with Tetracyclines] inhibits the reaction [Paraquat results in increased expression of IL4 protein] (PMID 28090784)
- Chloroquine inhibits the reaction [the compound inhibits the reaction [[Choline deficiency co-treated with Methionine deficiency] results in increased expression of IL6 protein]] (PMID 26498332)
- dorsomorphin inhibits the reaction [the compound inhibits the reaction [Morphine results in increased expression of IL6 protein]] (PMID 24756886)
- Fulvestrant inhibits the reaction [the compound inhibits the reaction [Lipopolysaccharides results in increased secretion of IL6 protein]] (PMID 24771768)
- [Glucaric Acid co-treated with the compound] inhibits the reaction [[Tetradecanoylphorbol Acetate co-treated with 9,10-Dimethyl-1,2-benzanthracene] results in increased expression of IL6 mRNA] (PMID 23835587)
- NFE2L2 protein affects the reaction [the compound affects the reaction [Dextran Sulfate affects the expression of IL6 protein]] (PMID 30844440)
- PNPLA2 protein promotes the reaction [the compound results in decreased expression of IL6 mRNA] (PMID 24817795)
- the compound affects the reaction [Dextran Sulfate affects the expression of IL6 protein] (PMID 30844440)
- the compound analog inhibits the reaction [di-n-butyltin results in increased expression of IL6 mRNA] (PMID 24631921)
- the compound analog inhibits the reaction [di-n-butyltin results in increased expression of IL6 protein] (PMID 24631921)
- the compound analog inhibits the reaction [lipopolysaccharide, Escherichia coli O111 B4 results in increased expression of IL6 mRNA] (PMID 30993381)
- the compound analog inhibits the reaction [[trimethyltin chloride results in increased abundance of trimethyltin] which results in increased expression of IL6 mRNA] (PMID 30993381)
- [the compound co-treated with beta-1,3-glucan] results in increased secretion of IL6 protein (PMID 17690738)
- the compound inhibits the reaction [Arginine results in increased secretion of IL6 protein] (PMID 34423886)
- the compound inhibits the reaction [Benzo(a)pyrene results in increased expression of IL6 mRNA] (PMID 30165701)
- the compound inhibits the reaction [Ceruletide results in increased secretion of IL6 protein] (PMID 34423886)
- the compound inhibits the reaction [[Choline deficiency co-treated with Methionine deficiency] results in increased expression of IL6 mRNA] (PMID 26498332)
- the compound inhibits the reaction [[Choline deficiency co-treated with Methionine deficiency] results in increased expression of IL6 protein] (PMID 26498332)
- the compound inhibits the reaction [Dextran Sulfate results in increased expression of IL6 mRNA] (PMID 38437956)
- the compound inhibits the reaction [Dextran Sulfate results in increased expression of IL6 protein] (PMID 19940103, 26074695)
- the compound inhibits the reaction [Dietary Fats results in increased expression of IL6] (PMID 24629563)
- the compound inhibits the reaction [Dietary Fats results in increased expression of IL6 mRNA] (PMID 26423427)
- the compound inhibits the reaction [Dietary Fats results in increased expression of IL6 protein] (PMID 29197120, 30745416)
- the compound inhibits the reaction [enterotoxin B, staphylococcal results in increased expression of IL6 protein] (PMID 22646800)
- the compound inhibits the reaction [lipopolysaccharide, E coli O55-B5 results in increased expression of IL6 mRNA] (PMID 24041027, 25651848)
- the compound inhibits the reaction [lipopolysaccharide, E coli O55-B5 results in increased secretion of IL6 protein] (PMID 25651848)
- the compound inhibits the reaction [lipopolysaccharide, Escherichia coli O111 B4 results in increased expression of IL6 protein] (PMID 24802390)
- the compound inhibits the reaction [[Lipopolysaccharides co-treated with Thioglycolates] results in increased expression of IL6 mRNA] (PMID 22698256)
- the compound inhibits the reaction [Lipopolysaccharides results in increased expression of IL6] (PMID 19689081)

Compound: Resveratrol (MeSH D000077185)
